Toll-like Receptors: Novel Pharmacological Targets for the Treatment of Neurological Diseases
Toll-like Receptors: Novel Pharmacological Targets for the Treatment of Neurological Diseases. Brenda J. Marsh, et al. Curr Opin Pharmacol. ;8(1):8-13. PMC2674015, F2a

Tolerance to the downstream inflammatory effects of TLR4 activation. A. Intracellular signaling events downstream of initial TLR4 activation. Both the MyD88 dependent and MyD88 independent pathways are active. B. Signaling events upon subsequent TLR4 activation. Signaling through the MyD88 dependent pathway is inhibited and signaling through the MyD88 independent pathway is enhanced.

Automatic matches of the figure's words to Homo sapiens gene names (unchecked): TLR4, INPP5D, TRIM69, TICAM1, TIRAP, MAL, MRTFA, TRAM1, TICAM2, TMED7-TICAM2, MYD88, CXCL8, NAP1L1, NAPSA, ACOT8, NCKAP1, TRMO, AZI2, NAA25, TAB3, IRAK3, IRAK1, IRAK4, IKBKE, TBK1, IKBKG, TRAF6, TRAF3, MAP3K7, NR2C2, UQCRFS1, RIPK1, RALBP1, KRR1, CHUK, IKBKB, IRF3, NFKBIA, NFKB1, RELA, RELB, REL, NFKB2, IL6, TNF
